Crizotinib
Sus scrofa, Comparative Toxicogenomics Database, MeSH D000077547

Crizotinib results in decreased activity of protein:
- NTRK1, NTRK2 (PMID 21812414)
